MNXR161642: Phospholipid: diacylglycerol acyltransferase (14:0/20:5(5Z,8Z,11Z,14Z,17Z)/20:5(5Z,8Z,11Z,14Z,17Z))

Reaction: 1,2-Diacyl-sn-glycerol(14:0/20:5(5Z,8Z,11Z,14Z,17Z)) (MNXM1091508) + Phosphatidylethanolamine(18:2(9Z,12Z)/20:5(5Z,8Z,11Z,14Z,17Z)) (MNXM1093896) = 1-18:2(9Z,12Z)-2-lysophosphatidylethanolamine (MNXM1091656) + Triacylglycerol (14:0/20:5(5Z,8Z,11Z,14Z,17Z)/20:5(5Z,8Z,11Z,14Z,17Z)) (MNXM1094169)
Not balanced or not checked.
Compounds:
- 1,2-Diacyl-sn-glycerol(14:0/20:5(5Z,8Z,11Z,14Z,17Z)) (MNXM1091508; biggM:12dgr140205n3)
- Phosphatidylethanolamine(18:2(9Z,12Z)/20:5(5Z,8Z,11Z,14Z,17Z)) (MNXM1093896; biggM:pe182n6205n3)
- 1-18:2(9Z,12Z)-2-lysophosphatidylethanolamine (MNXM1091656; biggM:1agpe182)
- Triacylglycerol (14:0/20:5(5Z,8Z,11Z,14Z,17Z)/20:5(5Z,8Z,11Z,14Z,17Z)) (MNXM1094169; biggM:tag140205n3205n3)

The same reaction in each source database:
- BiGG PLDAGAT_MYRS_EPA_EPA_PE_16_c (Phospholipid: diacylglycerol acyltransferase (14:0/20:5(5Z,8Z,11Z,14Z,17Z)/20:5(5Z,8Z,11Z,14Z,17Z))): 1-18:2(9Z,12Z)-2-lysophosphatidylethanolamine + Triacylglycerol (14:0/20:5(5Z,8Z,11Z,14Z,17Z)/20:5(5Z,8Z,11Z,14Z,17Z)) = 1,2-Diacyl-sn-glycerol(14:0/20:5(5Z,8Z,11Z,14Z,17Z)) + Phosphatidylethanolamine(18:2(9Z,12Z)/20:5(5Z,8Z,11Z,14Z,17Z))
